Caption: The WG diet induced metabolism of SCFA and metabolism of fatty acids. (a) Propanoate; (b) Acetate; (c) Fatty acid. All of the highlighted enzymes were increased by the WG diet. The drawing of the pathways was adapted from KEGG pathway databases. Some steps from the original pathways are not presented in the figures.
Paper: Gut Microbial Protein Expression in Response to Dietary Patterns in a Controlled Feeding Study: A Metaproteomic Approach. Sheng Pan, et al. Microorganisms. 2020 Mar;8(3):379. PMC7143255, F7
Pathway figure: WG diet induced metabolism of SCFA and metabolism of fatty acids
